N5-(Cytidine 5'-diphosphoramidyl)-L-glutamine
KEGG compound C22033

Properties
Formula: C14H23N5O13P2
Exact mass: 531.0768
Mol weight: 531.31

Reactions
CTP + N5-Phospho-L-glutamine <=> Diphosphate + N5-(Cytidine 5'-diphosphoramidyl)-L-glutamine (R12247, EC 2.7.7.103)
N5-(Cytidine 5'-diphosphoramidyl)-L-glutamine + H2O <=> Cytidine 5'-diphosphoramidate + L-Glutamate (R12251, EC 3.5.1.129)

Cross-references
PubChem: 384585093
